EC 2.3.2.35: capsaicin synthase

Reaction catalysed:
- vanillylamine + (6E)-8-methylnon-6-enoyl-CoA = capsaicin + CoA + H(+)
Comments:
- The enzyme, found only in plants that belong to the Capsicum genus, catalyzes the last step in the biosynthesis of capsaicinoids.
- The enzyme catalyzes the acylation of vanillylamine by a branched-chain fatty acid.
- The exact structure of the fatty acid determines the type of capsaicinoid formed.
Class: Transferases (EC 2.-.-.-) > Acyltransferases (EC 2.3.-.-) > Aminoacyltransferases (EC 2.3.2.-)
Rhea reactions: vanillylamine + (6E)-8-methylnon-6-enoyl-CoA = capsaicin + CoA + H(+) (RHEA:63832)

Swiss-Prot proteins (3 in 3 organisms):
- Capsicum annuum (Capsicum pepper): PUN1 (D2Y3X2)
- Capsicum chinense (Scotch bonnet) (Bonnet pepper): PUN1 (A0A2G3D6U1)
- Capsicum frutescens (Cayenne pepper) (Tabasco pepper): PUN1 (Q58VT1)
